MNXR121092: 1-acylglycerophosphocholine O-acyltransferase

Reaction: (5Z,8Z,11Z,14Z,17Z)-eicosapentaenoyl-CoA (MNXM1105681) + a glycerolipid (MNXM55310) = a (5Z,8Z,11Z,14Z,17Z)-eicosapentaenoyl-containing glycerolipid (MNXM146698) + CoA (MNXM727276)
Not balanced or not checked.
EC numbers: 2.3.1.23 (1-acylglycerophosphocholine O-acyltransferase)

The same reaction in each source database:
- MetaCyc RXN-17688: a [glycerolipid]-(5Z,8Z,11Z,14Z,17Z)-icosapentaenoate + coenzyme A <=> (5Z,8Z,11Z,14Z,17Z)-icosapentaenoyl-CoA + a glycerolipid
